enabled by mab21l2 Drer
Organism: Danio rerio
Type: Gene Ontology causal activity model

Activities:
1. activity of mab21l2 [PMID 33973683]
   is causally upstream of or within eye development [PMID 33973683]

Gene products: mab21l2